Integrin alpha chain
Organism: Homo sapiens
Source: UniProt family, family

Members (18):
- ITGA1, ITGA10, ITGA11, ITGA2, ITGA2B, ITGA3, ITGA4, ITGA5, ITGA6, ITGA7, ITGA8, ITGA9, ITGAD, ITGAE, ITGAL, ITGAM, ITGAV, ITGAX